Automatic matches of the figure's words to Homo sapiens gene names (unchecked): HK2, SIRT1, SMAD3

Caption: OA inhibits the TGF-β1/Smad3 signaling pathway by activating Sirt1
Paper: Efficacy of Oroxylin A in ameliorating renal fibrosis with emphasis on Sirt1 activation and TGF-β/Smad3 pathway modulation. Guangzhuang Li, et al. Front Pharmacol. 2024;15(NA). PMC11646733, F1
Pathway figure: Efficacy of Oroxylin A in ameliorating renal fibrosis with emphasis on Sirt1 activation and TGFB/Smad3 pathway modulation
